Reaction: NADH (MNXM10) + (E)-2,2',5,5'-tetrahydroxy-6H,6'H-(3,3'-bipyridinylidene)-6,6'-dione (MNXM1372589) + 3 H(+) (MNXM1) = NAD(+) (MNXM8) + 3,3'-bipyridine-2,2',5,5',6,6'-hexol (MNXM97073)
Mass and charge balanced.
Compounds:
- NADH (MNXM10; chebi:57945), C21H27N7O14P2, charge -2, SMILES NC(=O)C1=CN([C@@H]2O[C@H](COP(=O)([O-])OP(=O)([O-])OC[C@H]3O[C@@H](N4C=NC5=C4N=CN=C5N)[C@H](O)[C@@H]3O)[C@@H](O)[C@H]2O)C=CC1
- (E)-2,2',5,5'-tetrahydroxy-6H,6'H-(3,3'-bipyridinylidene)-6,6'-dione (MNXM1372589; chebi:64998), C10H4N2O6, charge -2, SMILES O=C1N=C([O-])/C(=C2\C=C(O)C(=O)N=C2[O-])C=C1O
- H(+) (MNXM1; mnx:PROTON), H, charge 1, SMILES [H+]
- NAD(+) (MNXM8; chebi:57540), C21H26N7O14P2, charge -1, SMILES NC(=O)C1=CC=C[N+]([C@@H]2O[C@H](COP(=O)([O-])OP(=O)([O-])OC[C@H]3O[C@@H](N4C=NC5=C4N=CN=C5N)[C@H](O)[C@@H]3O)[C@@H](O)[C@H]2O)=C1
- 3,3'-bipyridine-2,2',5,5',6,6'-hexol (MNXM97073; chebi:64999), C10H8N2O6, charge 0, SMILES OC1=NC(O)=C(O)C=C1C1=CC(O)=C(O)N=C1O

The same reaction in each source database:
- KEGG: 3,3'-Bipyridine-2,2',5,5',6,6'-hexol + NAD+ <=> Blue pigment + NADH + H+
- Rhea: 3,3'-bipyridine-2,2',5,5',6,6'-hexol + NAD(+) = (E)-2,2',5,5'-tetrahydroxy-6H,6'H-(3,3'-bipyridinylidene)-6,6'-dione + NADH + 3 H(+)
- SABIO-RK: NADH + H+ + Nicotine blue = NAD+ + Nicotine blue leuco form

Names: 3,3'-bipyridine-2,2',5,5',6,6'-hexol:NAD+ 11-oxidoreductase; nicotine blue oxidoreductase
EC numbers: 1.1.1.328 (nicotine blue oxidoreductase)
Source identifiers: KEGG R10131, Rhea 34023, SABIO-RK 14930
MetaNetX MNXR197562
